Equation: [(1->4)-beta-D-xylan](n) + UDP-alpha-D-xylose = [(1->4)-beta-D-xylan](n+1) + UDP + H(+)
Left side:
- [(1->4)-beta-D-xylan](n): POLYMER:9548; formula H2O(C5H8O4)n, charge (0)(0)n; polymer of CHEBI:15447
- UDP-alpha-D-xylose [UDP-α-D-xylose(2−)]: CHEBI:57632; formula C14H20N2O16P2, charge -2; SMILES O=c1ccn([C@@H]2O[C@H](COP(=O)([O-])OP(=O)([O-])O[C@H]3OC[C@@H](O)[C@H](O)[C@H]3O)[C@@H](O)[C@H]2O)c(=O)[nH]1
Right side:
- [(1->4)-beta-D-xylan](n+1): POLYMER:9549; formula H2O(C5H8O4)n+1, charge (0)(0)n+1; polymer of CHEBI:15447
- UDP [UDP(3−)]: CHEBI:58223; formula C9H11N2O12P2, charge -3; SMILES O=c1ccn([C@@H]2O[C@H](COP(=O)([O-])OP(=O)([O-])[O-])[C@@H](O)[C@H]2O)c(=O)[nH]1
- H(+) [hydron]: CHEBI:15378; formula H, charge 1; SMILES [H+]
Status: approved, chemically balanced.

Enzymes curated in Swiss-Prot (2 proteins, 1 organisms):
- Arabidopsis thaliana (Mouse-ear cress): IRX14 (Q8L707; physiological direction left-to-right; experimental; PMID:22080591); IRX9 (Q9ZQC6; physiological direction left-to-right; experimental; PMID:22080591)

Literature: PMID:16591393

Enzyme classification: EC 2.4.2.24, 1,4-beta-D-xylan synthase
Gene Ontology function: GO:0047517 1,4-beta-D-xylan synthase activity
Cross-references: MetaCyc RXN-9104; KEGG R03928
Rhea entry RHEA:15289.
